MNXR174541: Mg2+-ATPase

Reaction: H(+) (MNXM1) [side 1] + ADP (MNXM40333) [side 1] + 1-(9Z,12Z,15Z-octadecatrienoyl)-2-hexadecanoyl-sn-glycero-3-phospho-(1'-sn-glycerol) (MNXM9568) [side 2] + phosphate (MNXM9) [side 1] = ATP (MNXM3) [side 1] + 1-(9Z,12Z,15Z-octadecatrienoyl)-2-hexadecanoyl-sn-glycero-3-phospho-(1'-sn-glycerol) (MNXM9568) [side 1] + H2O (WATER) [side 1]
Mass and charge balanced. Transport between compartments.
Compounds:
- H(+) (MNXM1; mnx:PROTON), H, charge 1, SMILES [H+]
- ADP (MNXM40333; chebi:456216), C10H12N5O10P2, charge -3, SMILES NC1=NC=NC2=C1N=CN2[C@@H]1O[C@H](COP(=O)([O-])OP(=O)([O-])[O-])[C@@H](O)[C@H]1O
- 1-(9Z,12Z,15Z-octadecatrienoyl)-2-hexadecanoyl-sn-glycero-3-phospho-(1'-sn-glycerol) (MNXM9568; slm:000040830), C40H72O10P, charge -1, SMILES CC/C=C\C/C=C\C/C=C\CCCCCCCC(=O)OC[C@H](COP(=O)([O-])OC[C@@H](O)CO)OC(=O)CCCCCCCCCCCCCCC
- phosphate (MNXM9; chebi:43474), HO4P, charge -2, SMILES [H]OP(=O)([O-])[O-]
- ATP (MNXM3; chebi:30616), C10H12N5O13P3, charge -4, SMILES NC1=NC=NC2=C1N=CN2[C@@H]1O[C@H](COP(=O)([O-])OP(=O)([O-])OP(=O)([O-])[O-])[C@@H](O)[C@H]1O
- H2O (WATER; mnx:WATER), H2O, charge 0, SMILES [H]O[H]
EC numbers: 3.6.3.1 (Transferred entry: 7.6.2.1)

The same reaction in each source database:
- ModelSEED rxn18214 (Mg2+-ATPase; 3.6.3.1-RXN.ce.metaexp.CPD-8087_CPD-8087; ATP phosphohydrolase (phospholipid-flipping); aminophospholipid-transporting ATPase; flippase; phospholipid-translocating ATPase): H2O [inside] + ATP [inside] + 1-(9Z,12Z,15Z-octadecatrienoyl)-2-hexadecanoyl-sn-glycero-3-phospho-(1'-sn-glycerol) [inside] = ADP [inside] + Phosphate [inside] + H+ [inside] + 1-(9Z,12Z,15Z-octadecatrienoyl)-2-hexadecanoyl-sn-glycero-3-phospho-(1'-sn-glycerol) [outside]
